MNXR170513: reaction in the MetaNetX namespace

Reaction: reduced [NADPH--hemoprotein reductase] (MNXM1090405) + ent-cassa-12,15-dien-2beta-ol (MNXM147757) + O2 (MNXM735438) = oxidized [NADPH--hemoprotein reductase] (MNXM1090406) + ent-cassa-12,15-dien-2-one (MNXM745663) + 2 H2O (WATER)
Not balanced or not checked.
Compounds:
- reduced [NADPH--hemoprotein reductase] (MNXM1090405; rheaG:11964)
- ent-cassa-12,15-dien-2beta-ol (MNXM147757; chebi:138967), C20H32O, charge 0, SMILES C=CC1=CC[C@@H]2[C@H](CC[C@@H]3C(C)(C)C[C@H](O)C[C@@]23C)[C@@H]1C
- O2 (MNXM735438; chebi:15379), O2, charge 0, SMILES O=O
- oxidized [NADPH--hemoprotein reductase] (MNXM1090406; rheaG:11965)
- ent-cassa-12,15-dien-2-one (MNXM745663; chebi:138969), C20H30O, charge 0, SMILES C=CC1=CC[C@@H]2[C@H](CC[C@@H]3C(C)(C)CC(=O)C[C@@]23C)[C@@H]1C
- H2O (WATER; mnx:WATER), H2O, charge 0, SMILES [H]O[H]

The same reaction in each source database:
- Rhea 55488: ent-cassa-12,15-dien-2beta-ol + reduced [NADPH--hemoprotein reductase] + O2 = ent-cassa-12,15-dien-2-one + oxidized [NADPH--hemoprotein reductase] + 2 H2O + H(+)
